Reaction: ATP + GGLHRKGSIRNRKEEI <-> ADP + GGLHRKGpSIRNRKEEI (SABIO-RK)

Saccharomyces cerevisiae: protein kinase C (EC 2.7.11.13), PKC1 (P24583). Source: Protein kinase C in yeast. Characteristics of the Saccharomyces cerevisiae PKC1 gene product (PMID 8207004).
  GGLHRKGSIRNRKEEI + ATP => ADP + GGLHRKGpSIRNRKEEI; cofactor Mg2+; recombinant; 30 °C; concentration(Mg2+) 0.01 M, Km(GGLHRKGSIRNRKEEI) 8.8e-07 M, concentration(ATP) 5e-05 M